One subsystem of Chang2011_MetabolicNetworkReconstruction_ChlamydomonasReinhardtii (BioModels MODEL1106200000), a genome-scale metabolic model of Chlamydomonas reinhardtii: 8 reactions and 7 genes.

reaction | equation | compartment | EC | gene rule | PMID
agmatine deiminase, nucleus | Agmatine + H+ + H2O => N-carbamoylputrescine + Ammonium | nucleus | 3.5.3.12 | CRv4_Au5.s1.g1160.t1 | -
arginine decarboxylase, mitochondrial | L-Arginine + H+ => Agmatine + CO2 | mitochondria | - | CRv4_Au5.s2.g8904.t1 | -
agmatine deiminase, mitochondria | Agmatine + H+ + H2O => N-carbamoylputrescine + Ammonium | mitochondria | 3.5.3.12 | CRv4_Au5.s1.g1160.t1 | -
N-carbamoylputrescine amidase | N-carbamoylputrescine + H+ + H2O => CO2 + Ammonium + Putrescine | mitochondria | 3.5.1.53 | CRv4_Au5.s12.g3778.t1 | -
putrescine:oxygen oxidoreductase | H2O + O2 + Putrescine <=> 4-Aminobutanal + Hydrogen peroxide + Ammonium | mitochondria | 1.4.3.10, 1.4.3.22, 1.4.3.6 | CRv4_Au5.s13.g4519.t1 | -
4-Aminobutyraldehyde:NAD+ oxidoreductase | 4-Aminobutanal + H2O + NADP+ => 4-Aminobutanoate + 2 H+ + NADPH | mitochondria | 1.2.1, 1.2.1.3 | CRv4_Au5.s12.g3076.t1 | -
ornithine decarboxylase | H+ + L-Ornithine => CO2 + Putrescine | cytosol | - | CRv4_Au5.s1.g2348.t1 or CRv4_Au5.s3.g10345.t2 | -
ornithine decarboxylase, chloroplast | H+ + L-Ornithine => CO2 + Putrescine | chloroplast | 4.1.1.17 | CRv4_Au5.s1.g2348.t1 or CRv4_Au5.s3.g10345.t2 | -

Subsystem: Polyamine metabolism